Reaction class: N0-N1a:*-C1b:*-*
KEGG reaction class RC02834 (atom-type changes at the reaction centre, the different atoms and the matched atoms)

Substrate-product pairs
Ammonia / Glycine

Reactions
Glycine + H2O + 2 Ferricytochrome c <=> Glyoxylate + Ammonia + 2 Ferrocytochrome c + 2 H+ (R00364)
Glycine + Tetrahydrofolate + NAD+ <=> 5,10-Methylenetetrahydrofolate + Ammonia + CO2 + NADH + H+ (R01221)
Glycine + H2O + Oxygen <=> Glyoxylate + Ammonia + Hydrogen peroxide (R00366)
Acetyl phosphate + Ammonia + Thioredoxin disulfide + H2O <=> Glycine + Orthophosphate + Thioredoxin (R07226)
Glycine + H2O + NAD+ <=> Glyoxylate + Ammonia + NADH + H+ (R00365)

Pathways
Glyoxylate and dicarboxylate metabolism (rn00630)
Metabolic pathways (rn01100)
Biosynthesis of secondary metabolites (rn01110)
Carbon metabolism (rn01200)

Orthologs
glycine cleavage system P protein (glycine dehydrogenase) [EC:1.4.4.2] (K00281)
glycine cleavage system P protein (glycine dehydrogenase) subunit 1 [EC:1.4.4.2] (K00282)
glycine cleavage system P protein (glycine dehydrogenase) subunit 2 [EC:1.4.4.2] (K00283)
dihydrolipoyl dehydrogenase [EC:1.8.1.4] (K00382)
glycine cleavage system T protein (aminomethyltransferase) [EC:2.1.2.10] (K00605)
glycine cleavage system H protein (K02437)
